Ortholog: hydrogenase expression/formation protein
KEGG ortholog K07388

Functional classification:
- KEGG Orthology (KO) > Not Included in Pathway or Brite > Unclassified: genetic information processing > Protein processing

Cross-references:
- COG: COG1973
